Pathway figure: Activated and inactivated canonical Wnt signaling
Paper: Targeting the Wnt Signaling Pathway in Liver Fibrosis for Drug Options: An Update. Kristina Duspara, et al. J Clin Transl Hepatol. 2021 Dec 28;9(6):960-971. PMC8666372, F1
Automatic matches of the figure's words to Homo sapiens gene names (unchecked): LRP6, LRP5, APC, CDH1

Caption: In an inactivated state, β-catenin in the hepatocyte membrane forms a bridge between actin and E-cadherin. When Wnt signaling is off, β-catenin (in a multiprotein complex with GSK-3β, axin, CK1α, β-TrCP and APC) is phosphorylated by GSK-3β and CK1α and ubiquitinated by βTrCP. In the end, β-catenin is degraded by the proteosome. When Wnt signaling is on, Wnt-Fz and LRP coordinate the activation of Dvl, leading to dissociation of the multiprotein complex and resulting in the inactivation of GSK-3β (no phosphorylation anymore). Excessive free β-catenin translocates to the nucleus and binds to TCF/LEF transcription factors, resulting in a transcriptional activation of Wnt target genes. GSK-3ß, glycogen synthase kinase-3 beta; CK1α, casein kinase 1 alpha; ß-TrCP, beta-transducin repeat containing protein; Wnt-Fz, Wnt-Frizzled transmembrane receptor; LRP, low-density lipoprotein receptor-related protein; Dvl, Disheveled gene; TCF/LEF, T cell-specific transcription factor/lymphoid enhancer binding factor.
